MNXR174602: Mg2+-ATPase

Reaction: H(+) [side 1] + ADP [side 1] + 1-(9Z-octadecenoyl)-2-(9Z,12Z-octadienoyl)-sn-glycero-3-phospho-L-serine [side 2] + phosphate [side 1] = ATP [side 1] + 1-(9Z-octadecenoyl)-2-(9Z,12Z-octadienoyl)-sn-glycero-3-phospho-L-serine [side 1] + H2O [side 1]
Mass and charge balanced. Transport between compartments.
EC numbers: 3.6.3.1 (Transferred entry: 7.6.2.1)

The same reaction in each source database:
- ModelSEED rxn18275 (Mg2+-ATPase; 3.6.3.1-RXN.ce.metaexp.CPD-8338_CPD-8338; ATP phosphohydrolase (phospholipid-flipping); aminophospholipid-transporting ATPase; flippase; phospholipid-translocating ATPase): H2O [inside] + ATP [inside] + 1-(9Z-octadecenoyl)-2-(9Z,12Z-octadecadienoyl)-sn-glycero-3-phosphoserine [inside] = ADP [inside] + Phosphate [inside] + H+ [inside] + 1-(9Z-octadecenoyl)-2-(9Z,12Z-octadecadienoyl)-sn-glycero-3-phosphoserine [outside]
